Kinase: Cdk6 (cyclin dependent kinase 6)
Species: Mus musculus
Database: PhosphoSitePlus kinase-substrate dataset
Notation: residue and position, then seven residues on each side, with modifiable residues in lower case

Substrates (2):
- Cebpa (CCAAT/enhancer binding protein alpha): S193 PPPHPHAsPAHLAAP (in vivo and in vitro)
- Rb1 (RB transcriptional corepressor 1): T819 LPtPtKMtPRSRILV in Rb_C (in vivo); S804 IyIsPLksPyKIsEG in Rb_C (in vivo); S243 AAIPINGsPRtPRRG (in vivo); T246 PINGsPRtPRRGQNR (in vivo); S800 PGGNIyIsPLksPyK in Rb_C (in vivo); S804 IyIsPLksPyKIsEG in Rb_C (in vivo, human kinase); S773 STRPPtLsPIPHIPR in Rb_C (in vivo, human kinase); S800 PGGNIyIsPLksPyK in Rb_C (in vivo, human kinase)
